Regulated entity: muramyl dipeptide
Type: small molecule
Organism: Homo sapiens
Identifier: CHEBI:59414

Curated causal relations that act on it:
SLC15A1 (Solute carrier family 15 member 1) up-regulates the activity of muramyl dipeptide (small molecule) by binding.
  Evidence (PMID 15521010; Homo sapiens, Caco-2/BBe cell): HPepT1 transports muralyl dipeptide (MDP), activating NF-kB.

SLC15A4 (Solute carrier family 15 member 4) up-regulates the activity of muramyl dipeptide (small molecule) by relocalization (indirect).
  Evidence (PMID 28450278; Homo sapiens, HEK-293-TrkB cell): SLC15A4 regulate MDP transport via bacterial ligands internalized endosomes.